A KEGG ortholog group

[Functional classification]
- Enzymes > 1. Oxidoreductases > 1.15  Acting on superoxide as acceptor > 1.15.1  Acting on superoxide as acceptor (only sub-subclass identified to date) > 1.15.1.1  superoxide dismutase

Name of this ortholog: nickel superoxide dismutase
KEGG ortholog K00518
Symbol: sodN
EC: 1.15.1.1

[Cross-references]
- GO:

[References]
- Barondeau DP et al. Nickel superoxide dismutase structure and mechanism. Biochemistry 43:8038-47 (2004)
